EC 3.4.22.16: cathepsin H (BRENDA) (part 1 of 3)
Reaction: Hydrolysis of proteins, acting as an aminopeptidase (notably, cleaving Arg-/- bonds) as well as an endopeptidase
Class: Hydrolases > Acting on peptide bonds (peptidases) > Cysteine endopeptidases
Synonyms: aleurain, aleuron thiol protease, alpha-N-benzoyl-arginine 2-naphthylamide hydrolase, alpha-N-benzoylarginine-beta-naphthylamide hydrolase, Cat H, CatB3, CatH, cathepsin B3, cathepsin Ba, cathepsin H, cathepsin H-like cysteine proteinases, CTSH

Lenney, J.F.; Liao, J.R.; Sugg, S.L.; Gopalakrishnan, V.; Wong, H.C.H.; Ouye, K.H.; Chan, P.W.H. Low molecular weight inhibitors of cathepsins B, H and T in human serum, synovial fluid and CSF (1982), Biochem. Biophys. Res. Commun., 108, 1581-1587.
Organisms: Homo sapiens
Inhibitors (-): Thiol proteinase inhibitor (from human serum, human lung, molecular weights: 13000 and 80000, the latter including haptoglobin, 4-7% inhibition)
Source tissue: liver

Barrett, A.J.; Kirschke, H. Cathepsin B, Cathepsin H, and cathepsin L (1981), Methods Enzymol., 80, 535-561.
Organisms: Homo sapiens, Rattus norvegicus
Natural substrates and products: Proteins + H2O -> ? (aminopeptidase and endopeptidase activity) [Homo sapiens, Rattus norvegicus]
Substrates and products: alpha-N-benzoyl-DL-arginine-beta-naphthylamide + H2O -> alpha-N-benzoyl-DL-arginine + beta-naphthylamine [Homo sapiens]; Arg-2-naphthylamide + H2O => Arg + 2-naphthylamine [Homo sapiens, Rattus norvegicus]; Arg-4-methylcoumaryl-7-amide + H2O => Arg + 7-amino-4-methylcoumarin (conventional test substrate) [Homo sapiens, Rattus norvegicus]; benzoyl-DL-Arg-2-naphthylamide + H2O => benzoyl-DL-Arg + 2-naphthylamine [Homo sapiens, Rattus norvegicus]; Leu-2-naphthylamide + H2O => Leu + 2-naphthylamine [Homo sapiens, Rattus norvegicus]; activity as endopeptidase and aminopeptidase on synthetic substrates [Homo sapiens, Rattus norvegicus]
Inhibitors (-): alpha-2-Macroglobulin [Homo sapiens]; ethyl(2S,3S)-3-(S)-3-methyl-1-(3-methylbutylcarbamoyl)butylcarbamoyl oxirane-2-carboxylate (E-64-d, inhibits processing of proenzyme to synthetic analogs) [Homo sapiens]; ethyl(2S,3S)-3-(S)-3-methyl-1-(3-methylbutylcarbamoyl)butylcarbamoyl oxirane-2-carboxylate [Rattus norvegicus]; leupeptin (low sensitivity) [Homo sapiens]; leupeptin (Ki: 0.005 mM; low sensitivity) [Rattus norvegicus]
Ki: 0.005 mM for leupeptin [Rattus norvegicus]
KM: 0.097 mM for Arg-2-naphthylamide [Homo sapiens]; 0.15 mM for Arg-4-methylcoumaryl-7-amide [Homo sapiens]; 0.637 mM for benzoyl-Arg-2-naphthylamide [Homo sapiens]
kcat: 1.82 s-1 for Arg-2-naphthylamide [Homo sapiens]; 1.82 s-1 for benzoyl-Arg-2-naphthylamide [Homo sapiens]; 2.53 s-1 for Arg-4-methylcoumaryl-7-amide [Homo sapiens]
Source tissue: liver [Homo sapiens, Rattus norvegicus]
Post-translational modification: side-chain modification [Homo sapiens, Rattus norvegicus]
Subunits: monomer [Homo sapiens, Rattus norvegicus]
Molecular weight: 28000 Da (gel filtration) [Homo sapiens, Rattus norvegicus]
pH optimum: 5-6 (substrate azocasein) [Homo sapiens, Rattus norvegicus]; 6.8 [Rattus norvegicus]; 6.8 (synthetic substrates) [Homo sapiens]
Temperature optimum: 40 °C (assay at) [Homo sapiens, Rattus norvegicus]
pH stability: 7 (irreversible inactivation above) [Homo sapiens]
Storage: 4°C or -20°C, 50 mM Na-acetate buffer, pH 5.0, 0.2 M NaCl, 0. 5 mM HgCl2, 1 mM EDTA [Homo sapiens, Rattus norvegicus]
Purification: 2 methods [Homo sapiens]; two methods [Rattus norvegicus]

Lenney, J.F.; Tolan, J.R.; Sugai, W.J.; Lee, A.G. Thermostable endogenous inhibitors of cathepsins B and H (1979), Eur. J. Biochem., 101, 153-161.
Organisms: Homo sapiens, Paramecium caudatum, Rattus norvegicus, Sus scrofa, Tetrahymena pyriformis
Activators (+): activation by autolysis [Sus scrofa]
Inhibitors (-): Thiol proteinase inhibitor (proteinase inhibitor from rat, man, hog, Tetrahymena, tuna, chicken, toad, purified rat lung inhibitors have molecular weight of 14000, purified hog kidney inhibitors have molecular weight of 11000, also high molecular weight inhibitors in human and rat serum, tissue distributions in humans and rat: inhibitors widely distributed, probaly regulatory function) [Homo sapiens, Paramecium caudatum, Rattus norvegicus, Sus scrofa, Tetrahymena pyriformis]
Source tissue: kidney [Homo sapiens, Rattus norvegicus, Sus scrofa]; liver [Homo sapiens, Rattus norvegicus]; spleen [Rattus norvegicus, Sus scrofa]

Taniguchi, T.; Mizuochi, T.; Towatari, T.; Katunuma, N.; Kobata, A. Structural studies on the carbohydrate moieties of rat liver cathepsins B and H (1985), J. Biochem., 97, 973-976.
Organisms: Rattus norvegicus
Source tissue: liver
Post-translational modification: side-chain modification (structural studies of carbohydrate moieties: 1 Asn-115-linked high-mannose type oligosaccharide per molecule, structure reported)

Fuchs, R.; Machleidt, W.; Gassen, H.G. Molecular cloning and sequencing of a cDNA coding for mature human kidney cathepsin H (1988), Biol. Chem. Hoppe-Seyler, 369, 469-475.
Organisms: Homo sapiens
Source tissue: kidney; tonsil (inflammated)
Post-translational modification: proteolytic modification (posttranslational processing)
Cloning: sequence comparison between rat and human gene and protein

Popovic, T.; Brzin, J.; Kos, J.; Lenarcic, B.; Machleidt, W.; Ritonja, A.; Hanada, K.; Turk, V. A new purification procedure of human kidney cathepsin H, its properties ans kinetic data (1988), Biol. Chem. Hoppe-Seyler, 369, 175-183.
Organisms: Homo sapiens
Inhibitors (-): chicken cystatin (Ki: 0.1 nM); Human cystatin C (Ki: 0.01-0.03 nM); human stefin A (Ki: 0.1-0.16 nM); human stefin B (Ki: 0.003 nM)
Specific activity: 40% inactive enzyme in vivo
Source tissue: kidney
Subunits: dimer (1 * 24000, 1 * 4000, SDS-PAGE, partial); monomer (1 * 28000, SDS-PAGE, partial); amino acid analysis
Molecular weight: 24000 Da (1 * 24000, 1 * 4000, SDS-PAGE, partial); 28000 Da (gel filtration)
Storage: -20°C, 0.02 M sodium acetate buffer, pH 5.2, 1 mM EDTA, several months without loss of activity

Hara, K.; Kominami, E.; Katunuma, N. Effect of proteinase inhibitors on intracellular processing of cathepsin B, H and L in rat macrophages (1988), FEBS Lett., 231, 229-231.
Organisms: Rattus norvegicus
Activators (+): metalloendopeptidases involved in processing of procathepsin to active enzyme
Inhibitors (-): 1,10-phenanthroline (inhibits processing of proenzyme to active form); benzyloxycarbonyl-Gly-Leu-NH (inhibits processing of proenzyme to active form); Benzyloxycarbonyl-Leu-NH2 (inhibits formation of active enzyme from procathepsin H); ethyl(2S,3S)-3-(S)-3-methyl-1-(3-methylbutylcarbamoyl)butylcarbamoyl oxirane-2-carboxylate (E-64-d, inhibits processing of proenzyme to active form); leupeptin (inhibits processing of proenzyme to active form)
Source tissue: macrophage

Ritonja, A.; Popovic, T.; Kotnik, M.; Machleidt, W.; Turk, V. Amino acid sequences of the human kidney cathepsins H and L (1988), FEBS Lett., 228, 341-345.
Organisms: Homo sapiens
Natural substrates and products: Proteins + H2O -> ? (involved in intracellular protein degradation)
Source tissue: kidney
Subunits: amino acid analysis; 230 residues, 8 of which belong to SS-linked minichain, high sequnece homologies to cathepsin B and other cysteine proteinases of the papain superfamily
Molecular weight: 25100 Da (estimated from sequence of cDNA)

Nishimura, Y.; Amano, J.; Sato, H.; Tsuji, H.; Kato, K. Biosynthesis of lysosomal cathepsins B and H in cultures rat hepatocytes (1988), Arch. Biochem. Biophys., 262, 159-170.
Organisms: Rattus norvegicus
Localisation: lysosome (biosynthesis in endoplasmic reticulum, proteolytic cleavage of proenzyme during translocation to lysosomes)
Source tissue: hepatocyte (cultured)
Post-translational modification: proteolytic modification (time-course of synthesis and posttranslational processing: proforms of MW 41000 are converted to single-chain cathepsin of MW 28000 within 1 h of translation); side-chain modification (high-mannose oligosaccharide, one N-glycosylation site per molecule)
Subunits: dimer (1 * 17000, 1 * 5000, gel filtration after reduction)
Molecular weight: 17000 Da (1 * 17000, 1 * 5000, gel filtration after reduction)
Stability: effects of endoglycosidase H on proenzyme stability

Ishidoh, K.; Imajoh, S.; Emori, Y.; Ohno, S.; Kawasaki, H.; Minami, Y.; Kominami, E.; Katunuma, N.; Suzuki, K. Molecular cloning and sequencing of cDNA for rat cathepsin H (1987), FEBS Lett., 226, 33-37.
Organisms: Rattus norvegicus
Natural substrates and products: Proteins + H2O -> ? (involved in cell growth, protein degradation, synthesis of peptide hormones and tumor metastasis)
Subunits: amino acid analysis; comparison to other proteinases of the papain superfamily: high sequence homologies
Molecular weight: 35000 Da (procathepsin H, estimated from sequence of cDNA); 37100 Da (preprocathepsin H, estimated from sequence of cDNA)

Brümme, D.; Bescherer, K.; Kirschke, H.; Fittkau, S. Enzyme-substrate interactions in the hydrolysis of peptides by cathepsins B and H from rat liver (1987), Biochem. J., 245, 381-385.
Organisms: Rattus norvegicus
Reaction and mechanism: Hydrolysis of proteins, acting as an aminopeptidase (notably, cleaving Arg-/- bonds) as well as an endopeptidase (number of possible subsites: three)
Natural substrates and products: Proteins + H2O -> ? (rather broad specificity of aminopeptidase activity)
Substrates and products: acetyl-Ala-4-nitroanilide + H2O => acetyl-Ala + 4-nitroaniline; benzyloxycarbonyl-Pro-Ala-Ala-Ala-Pro + H2O => benzyloxycarbonyl-Pro-Ala-Ala-Ala + Pro; benzyloxycarbonyl-Pro-Ala-Ala-Ala-Pro-NH2 + H2O => benzyloxycarbonyl-Pro-Ala-Ala-Ala + Pro-NH2; influence of Pro in position P1 to P3 on rate of peptide hydrolysis, P3 i.e. 3rd amino acid in N-terminal direction relative to point of cleavage, greatest increase in activity after substrate elongation to tetrapeptide; succinyl-Ala-Ala-4-nitroanilide + H2O => succinyl-Ala-Ala + 4-nitroaniline; succinyl-Ala-Ala-Ala-4-nitroanilide + H2O => succinyl-Ala-Ala-Ala + 4-nitroaniline; succinyl-Ala-Ala-Ala-Ala-4-nitroanilide + H2O => succinyl-Ala-Ala-Ala-Ala + 4-nitroaniline; succinyl-Ala-Ala-Ala-Ala-Ala-4-nitroanilide + H2O => succinyl-Ala-Ala-Ala-Ala-Ala + 4-nitroaniline; succinyl-Ala-Ala-Pro-4-nitroanilide + H2O => succinyl-Ala-Ala-Pro + 4-nitroaniline; succinyl-Ala-Pro-Ala-4-nitroanilide + H2O => succinyl-Ala-Pro-Ala + 4-nitroaniline; succinyl-Pro-Ala-Ala-4-nitroanilide + H2O => succinyl-Pro-Ala-Ala + 4-nitroaniline
KM: 0.7 mM for succinyl-Ala-Ala-Ala-Ala-4-nitroanilide; 0.7 mM for succinyl-Ala-Ala-Ala-Ala-Ala-4-nitroanilide; 2.9 mM for succinyl-Pro-Ala-Ala-4-nitroanilide; 3 mM for succinyl-Ala-Pro-Ala-4-nitroanilide; 3.5 mM for benzyloxycarbonyl-Pro-Ala-Ala-Ala-Pro-NH2; 7 mM for succinyl-Ala-Ala-Ala-4-nitroanilide; 7.4 mM for benzyloxycarbonyl-Pro-Ala-Ala-Ala-Pro; 10.2 mM for succinyl-Ala-Ala-4-nitroanilide; 27.8 mM for succinyl-Ala-Ala-Pro-4-nitroanilide
kcat: 0.004 s-1 for succinyl-Ala-Ala-Pro-4-nitroanilide; 0.07 s-1 for succinyl-Ala-Ala-4-nitroanilide; 0.15 s-1 for succinyl-Pro-Ala-Ala-4-nitroanilide; 0.3 s-1 for succinyl-Ala-Ala-Ala-4-nitroanilide; 0.8 s-1 for succinyl-Ala-Ala-Ala-Ala-Ala-4-nitroanilide; 0.9 s-1 for succinyl-Ala-Ala-Ala-Ala-4-nitroanilide; 5.3 s-1 for benzyloxycarbonyl-Pro-Ala-Ala-Ala-Pro; 7.7 s-1 for benzyloxycarbonyl-Pro-Ala-Ala-Ala-Pro-NH2
pH optimum: 6.5 (assay at)
Temperature optimum: 40 °C (assay at)

Rogers, J.C.; Dean, D.; Heck, G.R. Aleurain: a barley thiol protease closely related to mammalian cathepsin H (1985), Proc. Natl. Acad. Sci. USA, 82, 6512-6516.
Organisms: Hordeum vulgare
Activators (+): synthesis regulated by gibberellic acid
Source tissue: aleurone layer
Subunits: protein predicted from cDNA contains 361 amino acids
Molecular weight: 37000 Da (estimated from nucleotide sequence)
pH optimum: 5.5
Cloning: closely related to rat cathepsin H
Names used: aleuron thiol protease

Kominami, E.; Tsukahara, T.; Bando, Y.; Katunuma, N. Distribution of cathepsins B and H in rat tissues and peripheral blood cells (1985), J. Biochem., 98, 87-93.
Organisms: Rattus norvegicus
Natural substrates and products: Proteins + H2O -> ? (involved in phagocytosis by macrophages)
Source tissue: kidney (1429 ng /mg protein, distribution in tissues and peripheral blood cells); liver (556 ng /mg protein, distribution in tissues and peripheral blood cells); lung (543 ng /mg protein, distribution in tissues and peripheral blood cells); macrophage (158-298 ng /1000000 cells, distribution in tissues and peripheral blood cells); spleen (480 ng /mg protein, distribution in tissues and peripheral blood cells); vagina (683 ng /mg protein, distribution in tissues and peripheral blood cells)

Willenbrock, F.; Brocklehurst, K. Preparation of cathepsins B and H by covalent chromatography and characterization of their catalytic sites by reaction with a thiol-specific two-protonic-state reactivity probe (1985), Biochem. J., 85, 511-519.
Organisms: Bos taurus
Reaction and mechanism: Hydrolysis of proteins, acting as an aminopeptidase (notably, cleaving Arg-/- bonds) as well as an endopeptidase (mechanism: interactive catalytic-site system in which the nucleophilic character of the sulphur atom is maintained in acidic media)
Inhibitors (-): 2,2'-dipyridyl disulfide (thiol-specific two-protonic-state reactivity probe)
Source tissue: spleen
pH stability: 8.2 (stable at 25°C, unstable at 37°C)
Storage: 4°C, 0.02 M Na-acetate buffer, pH 5.0, 0.15 mM NaCl

Takahashi, T.; Dehdarani, A.H.; Schmidt, P.G.; Tang, J. Cathepsins B and H from porcine spleen (1984), J. Biol. Chem., 259, 9874-9882.
Organisms: Sus scrofa
Substrates and products: alpha-N-benzoyl-DL-arginine-beta-naphthylamide + H2O -> alpha-N-benzoyl-DL-arginine + beta-naphthylamine; L-Arg-2-naphthylamide + H2O -> L-Arg + 2-naphthylamine; L-Leu-2-naphthylamide + H2O -> L-Leu + 2-naphthylamine
KM: 0.097 mM for L-Arg-2-naphthylamide (similar value); 0.22 mM for L-Leu-2-naphthylamide; 0.46 mM for benzoyl-L-Arg-2-naphthylamide; 0.637 mM for benzoyl-Arg-2-naphthylamide
Specific activity: 20 µmol/min/mg
Localisation: lysosome
Source tissue: spleen
Post-translational modification: side-chain modification (2 mol of glucosamine and 5 mol of mannose per mol enzyme)
Subunits: monomer (1 * 25000, SDS-PAGE); N-terminal amino acid sequence
Molecular weight: 25000 Da (gel filtration)

Takio, K.; Towatari, T.; Katunuma, N.; Teller, D.C.; Titani, K. Homology of amino acid sequences of rat liver cathepsins B and H with that of papain (1983), Proc. Natl. Acad. Sci. USA, 80, 3666-3670.
Organisms: Rattus norvegicus
Source tissue: liver
Post-translational modification: side-chain modification (glycosylated residues located on rather loose surface loop)
Subunits: comparison of amino acid sequence to those of cathepsin B and papain reveals high degree of homology, equal contributions of monomeric and dimeric forms, model of tertiary structure, 2 free SH-groups postulated

Bergmeyer, H.U.ed Cathepsin B, cathepsin H, and cathepsin L (1984), Methods Enzym. Anal. (3rd. ed. ), 5, 195-210.
Organisms: Homo sapiens, Rattus norvegicus
Natural substrates and products: Proteins + H2O -> ? (involved in processing of pre-proteins) [Homo sapiens, Rattus norvegicus]
Substrates and products: azocasein + H2O => ? [Rattus norvegicus]
Activators (+): EDTA (required) [Homo sapiens, Rattus norvegicus]; thiol compounds (required) [Homo sapiens, Rattus norvegicus]
Inhibitors (-): cystatin [Homo sapiens, Rattus norvegicus]; leupeptin [Homo sapiens, Rattus norvegicus]; thiol-blocking agents [Homo sapiens, Rattus norvegicus]
Specific activity: various assay methods described [Rattus norvegicus]

Schwartz, W.N.; Barrett, A.J. Human cathepsin H (1980), Biochem. J., 191, 487-497.
Organisms: Homo sapiens, Rattus norvegicus
Substrates and products: alpha-N-benzoyl-DL-arginine-beta-naphthylamide + H2O -> alpha-N-benzoyl-DL-arginine + beta-naphthylamine [Homo sapiens]; Arg-2-naphthylamide + H2O => Arg + 2-naphthylamine [Homo sapiens, Rattus norvegicus]; Arg-4-methylcoumaryl-7-amide + H2O -> Arg + 7-amino-4-methylcoumarin [Homo sapiens]; benzoyl-DL-Arg-2-naphthylamide + H2O => benzoyl-DL-Arg + 2-naphthylamine [Homo sapiens, Rattus norvegicus]; Leu-2-naphthylamide + H2O => Leu + 2-naphthylamine [Homo sapiens, Rattus norvegicus]
Inhibitors (-): 4-aminophenylmercuric acetate (93% inhibition at 1 mM) [Homo sapiens]; Benzyloxycarbonyl-Phe-Phe-CHN2 (31% inhibition at 0.01 mM) [Homo sapiens]; chymostatin B (47% inhibition at 0.016 mM) [Homo sapiens]; Hyamine 1622 (52% inhibition at 1 mM) [Homo sapiens]; iodoacetamide (99% inhibition at 1 mM) [Homo sapiens]; iodoacetic acid (99% inhibition at 1 mM) [Homo sapiens]; iodoacetic acid [Rattus norvegicus]; Leu-CH2Cl (85% inhibition at 0.001 mM) [Homo sapiens]; leupeptin (29% inhibition at 0.021 mM) [Homo sapiens]; leupeptin [Rattus norvegicus]; N-ethylmaleimide (69% inhibition at 1 mM) [Homo sapiens]; puromycin (36% inhibition at 1 mM) [Homo sapiens]; Soybean trypsin inhibitor (non-specific) [Homo sapiens]; tosyl-Leu-CH2Cl (60% inhibition at 0.01 mM) [Homo sapiens]; tosyl-Leu-CH2Cl [Rattus norvegicus]; tosyl-Phe-CH2Cl (79% inhibition at 0.01 mM) [Homo sapiens]
KM: 0.097 mM for Arg-2-naphthylamide [Homo sapiens]; 0.15 mM for Arg-4-methylcoumaryl-7-amide [Homo sapiens]; 0.637 mM for benzoyl-Arg-2-naphthylamide [Homo sapiens]
Specific activity: 0.15 µmol/min/mg (substrate benzyloxycarbonyl-Arg-Arg-2-naphthylamide) [Homo sapiens]; 1.73 µmol/min/mg (substrate benzoyl-DL-Arg-2-naphthylamide) [Homo sapiens]; 1.95 µmol/min/mg (substrate Leu-2-naphthylamide) [Homo sapiens]; 3.5 µmol/min/mg (substrate Arg-2-naphthylamide) [Homo sapiens]
Source tissue: liver [Homo sapiens, Rattus norvegicus]
Post-translational modification: side-chain modification [Homo sapiens, Rattus norvegicus]
Subunits: monomer [Homo sapiens, Rattus norvegicus]
Molecular weight: 28000 Da [Homo sapiens, Rattus norvegicus]
pH optimum: 5-6 (substrate azocasein) [Homo sapiens, Rattus norvegicus]; 6.8 [Rattus norvegicus]; 6.8 (synthetic substrates) [Homo sapiens]
pH range: 5-8 (less than 20% of maximal activity above and below) [Homo sapiens]
Temperature optimum: 40 °C [Homo sapiens, Rattus norvegicus]
pH stability: irreversibly inactivated at alkaline pH [Homo sapiens]; 7 (irreversible inactivation above) [Homo sapiens]
Thermal stability: 50 °C (30 min, 15% loss of activity) [Homo sapiens]; 60 °C (30 min, 80% loss of activity) [Homo sapiens]
Storage: 4°C or -20°C, 50-100 mM Na-acetate buffer, pH 5.5, 1 mM Na2-EDTA, 0.1% Brij 35, 5 mM Na-tetrathionate, 1 month, 0-10% loss of activity [Homo sapiens]
Names used: alpha-N-benzoyl-arginine 2-naphthylamide hydrolase [Rattus norvegicus]

Singh, H.; Kalnitsky, G. Separation of a new alpha-N-benzoylarginine-beta-naphthylamide hydrolase from cathepsin B1 (1978), J. Biol. Chem., 253, 4319-4326.
Organisms: Oryctolagus cuniculus
Protein: 6 isoenzymes
Natural substrates and products: Proteins + H2O -> ? (aminopeptidase and endopeptidase activity)
Substrates and products: alpha-N-benzoyl-DL-arginine-beta-naphthylamide + H2O => alpha-N-benzoyl-DL-arginine + beta-naphthylamine; Leu-2-naphthylamide + H2O => Leu + 2-naphthylamine
Activators (+): EDTA (required); thiol compounds (required)
Specific activity: 7.45 µmol/min/mg
Source tissue: lung
Molecular weight: 26000 Da (gel filtration)
pH optimum: 6.5 (substrate benzoyl-Arg 2-naphthylamide); 7.2 (substrate Leu-2-naphthylamide)
Temperature optimum: 38 °C (substrate Leu-2-naphthylamide); 49 °C (substrate benzoyl-Arg 2-naphthylamide)
pH stability: little sensitivity to alkaline pH; 8.5 (83% activity)
Storage: 4°C, 50 mM Na acetate buffer, pH 4.6, 1 mM EDTA, 1 month, concentrated preparations, no loss of activity
Names used: alpha-N-benzoylarginine-beta-naphthylamide hydrolase

Sivaparvathi, M.; Sawaya, R.; Gokaslan, Z.L.; Chintala, K.S.; Rao, J.S. Expression and the role of cathepsin H in human glioma progression and invasion (1996), Cancer Lett., 104, 121-126.
Organisms: Homo sapiens, Rattus norvegicus
Natural substrates and products: Proteins + H2O -> ? [Rattus norvegicus]; Proteins + H2O -> ? (involved in human glioma, anaplastic astrocytoma, and glioblastoma progression and invasion) [Homo sapiens]
Inhibitors (-): Proteinase inhibitor (from rabbit lung) [Homo sapiens]
pH optimum: 6.8 [Homo sapiens, Rattus norvegicus]
Temperature optimum: 40 °C [Homo sapiens, Rattus norvegicus]
Application: medicine (tumor specific increase in cathepsin H antigen may be useful marker of tumor progression in central nervous system neoplasms) [Homo sapiens]

Aranishi, F.; Hara, K.; Osatomi, K.; Ishihara, T. Substrate specificity of carp Cyprinus carpio cathepsin H with methylcoumarylamide substrates (1997), Comp. Biochem. Physiol. B, 116B, 203-208.
Organisms: Cyprinus carpio
Natural substrates and products: Proteins + H2O -> ? (aminopeptidase and endopeptidase activity)
Substrates and products: Ala-4-methylcoumaryl-7-amide + H2O => Ala + 7-amino-4-methylcoumarin; Arg-4-methylcoumaryl-7-amide + H2O => Arg + 7-amino-4-methylcoumarin; Leu-4-methylcoumaryl-7-amide + H2O => Leu + 7-amino-4-methylcoumarin; Lys-4-methylcoumaryl-7-amide + H2O => Lys + 7-amino-4-methylcoumarin
KM: 35.4 mM for Leu-4-methylcoumaryl-7-amide; 72 mM for Arg-4-methylcoumaryl-7-amide; 184 mM for Lys-4-methylcoumaryl-7-amide; 210 mM for Ala-4-methylcoumaryl-7-amide
kcat: 1.1 s-1 for Leu-4-methylcoumaryl-7-amide; 1.87 s-1 for Ala-4-methylcoumaryl-7-amide; 2.2 s-1 for Arg-4-methylcoumaryl-7-amide; 4.13 s-1 for Lys-4-methylcoumaryl-7-amide
Specific activity: 29.7 µmol/min/mg
Source tissue: hepatopancreas
Subunits: dimer (1 * 29000, 1* 4000, SDS-PAGE, partial); monomer (1* 29000, SDS-PAGE, partial)
Molecular weight: 29000 Da (gel filtration)
pH optimum: 6.5-7.2 (substrate-dependent)
Temperature optimum: 38 °C (assay at)

Guncar, G.; Podobnik, M.; Pungercar, J.; Strukelj, B.; Turk, V.; Turk, D. Crystal structure of porcine cathepsin H determined at 2.1 A resolution: location of the mini-chain C-terminal carboxyl group defines cathepsin H aminopeptidase function (1998), Structure, 6, 51-61.
Organisms: Homo sapiens, Sus scrofa
Reaction and mechanism: Hydrolysis of proteins, acting as an aminopeptidase (notably, cleaving Arg-/- bonds) as well as an endopeptidase (mini-chain has definitive role in substrate-recognition, implications for enzyme function) [Sus scrofa]
Natural substrates and products: Proteins + H2O -> ? (involved in tumor metastasis) [Homo sapiens]
Post-translational modification: proteolytic modification [Homo sapiens]; proteolytic modification (processing in three steps from proenzyme to endopeptidase intermediate to aminopeptidase, mini-chain formed from part of propeptide that is cleaved off) [Sus scrofa]; side-chain modification [Homo sapiens]; side-chain modification (2 N-glycosylation sites) [Sus scrofa]
Crystal structure: general and secondary structure, structure of active-site cleft, mechanistic conclusions drawn from crystallographic study, mini-chain attached to active-site cleft of enzyme body via disulfide bond, structural comparison reveals high similarity to actinidin [Sus scrofa]

Rothe, M.; Doth, J. Studies on the aminopeptidase activity of rat cathepsin H (1992), Eur. J. Biochem., 210, 759-764.
Organisms: Rattus norvegicus
Reaction and mechanism: Hydrolysis of proteins, acting as an aminopeptidase (notably, cleaving Arg-/- bonds) as well as an endopeptidase (mechanism: specific interactions of an anionic active site residue with the charged alpha-amino group of substrates cause transition state stabilization which proves the enzyme to act preferentially as an aminopeptidase)
Substrates and products: Arg-4-methylcoumaryl-7-amide + H2O => Arg + 7-amino-4-methylcoumarin; benzoyl-Arg-4-methylcoumaryl-7-amide + H2O => benzoyl-Arg + 7-amino-4-methylcoumarin; citrulline-4-methylcoumaryl-7-amide + H2O => citrulline + 7-amino-4-methylcoumarin
KM: pH and temperature dependence of kcat/Km; 0.076 mM for citrulline-4-methylcoumaryl-7-amide (at 30°C); 0.097 mM for Arg-4-methylcoumaryl-7-amide (at 30°C); 0.321 mM for benzoyl-Arg-4-methylcoumaryl-7-amide (at 30°C)
kcat: pH and temperature dependence of kcat/Km; 0.63 s-1 for benzoyl-Arg-4-methylcoumaryl-7-amide (at 30°C); 3.1 s-1 for citrulline-4-methylcoumaryl-7-amide (at 30°C); 8.13 s-1 for Arg-4-methylcoumaryl-7-amide (at 30°C)
pH optimum: 6.5 (substrates Arg-4-methylcoumaryl-7-amide and citrulline-4-methylcoumaryl-7-amide); 8 (or higher, substrate benzoyl-Arg-4-methylcoumaryl-7-amide)

Raghav, N.; Kamboj, R.C.; Parnami, S.; Singh, H. Physico-chemical properties of brain cathepsin H (1995), Indian J. Biochem. Biophys., 32, 279-285.
Organisms: Bos taurus
Substrates and products: alpha-N-benzoyl-DL-arginine-beta-naphthylamide + H2O => alpha-N-benzoyl-DL-arginine + beta-naphthylamine; Arg-2-naphthylamide + H2O => Arg + 2-naphthylamine (97% activity of substrate Leu-2-N-naphthylamine); Leu-2-naphthylamide + H2O => Leu + 2-naphthylamine; Met-2-naphthylamide + H2O => Met + 2-naphthylamine (189% activity of substrate Leu-2-N-naphthylamine)
Activators (+): 2-mercaptoethanol (activates, synergistic with EDTA); dithioerythritol (activates, synergistic with EDTA); dithiothreitol (activates, synergistic with EDTA); EDTA (activates); glutathione (activates, synergistic with EDTA); thioglycolic acid (activates, synergistic with EDTA); thiol compounds (activate)
Inhibitors (-): 2,2'-dipyridyl disulfide (96% inhibition at 0.1 mM, substrate Leu-2-N-naphthylamine); 5,5'-dithiobis(2-nitrobenzoic acid) (95% inhibition at 0.1 mM, substrate Leu-2-N-naphthylamine); acetyl-(Ala)2-Pro-Ala-CH2Cl (100% inhibition at 0.1 mM, substrate Leu-2-N-naphthylamine); acetyl-(Ala)2-Pro-Val-CH2Cl (100% inhibition at 0.1 mM, substrate Leu-2-N-naphthylamine); acetyl-(Ala)4-CH2Cl (100% inhibition at 0.1 mM, substrate Leu-2-N-naphthylamine); antipain (53% inhibition at 0.01 mM, substrate Leu-2-N-naphthylamine); bestatin (62% inhibition at 1 mM, substrate Leu-2-N-naphthylamine); decyl bromide (100% inhibition at 0.01 mM, substrate Leu-2-N-naphthylamine); ethyl(2S,3S)-3-(S)-3-methyl-1-(3-methylbutylcarbamoyl)butylcarbamoyl oxirane-2-carboxylate (90% inhibition at 0.001 mM, substrate Leu-2-N-naphthylamine); HgCl2 (100% inhibition at 0.01 mM, substrate Leu-2-N-naphthylamine); iodoacetamide (91% inhibition at 1 mM, substrate Leu-2-N-naphthylamine); iodoacetic acid (100% inhibition at 1 mM, substrate Leu-2-N-naphthylamine); Leu-CH2Cl (92% inhibition at 0.01 mM, substrate Leu-2-N-naphthylamine); leupeptin (100% inhibition at 0.1 mM, substrate Leu-2-N-naphthylamine); MnSO4 (64% inhibition at 1 mM, substrate Leu-2-N-naphthylamine); N-ethylmaleimide (98% inhibition at 1 mM, substrate Leu-2-N-naphthylamine); p-Hydroxymercuriphenylsulfonic acid (83% inhibition at 0.011 mM, substrate Leu-2-N-naphthylamine); Proteinase inhibitor (rat liver); puromycin (20% inhibition at 1 mM, substrate Leu-2-N-naphthylamine); thiol-blocking agents; tosyl-Leu-CH2Cl (63% inhibition at 0.01 mM, substrate Leu-2-N-naphthylamine); tosyl-Phe-CH2Cl (69% inhibition at 0.01 mM, substrate Leu-2-N-naphthylamine); ZnSO4 (87% inhibition at 1 mM, substrate Leu-2-N-naphthylamine)
KM: 0.128 mM for Met-2-naphthylamide; 0.167 mM for Leu-2-naphthylamide; 0.169 mM for Arg-2-naphthylamide
kcat: 115 s-1 for Arg-2-naphthylamide; 122 s-1 for Leu-2-naphthylamide; 219 s-1 for Met-2-naphthylamide
Specific activity: 286 µmol/min/mg
Source tissue: brain
Subunits: monomer (SDS-PAGE)
Molecular weight: 25000 Da (gel filtration)
pH optimum: 6.5-7.2 (substrate-dependent)
Temperature optimum: 45-50 °C (substrate-dependent)
pH stability: 4-7.5
Thermal stability: 50 °C (inactivation above)

Aranishi, F.; Hara, K.; Ishinara, T. Purification and characterization of cathepsin H from hepatopancreas of carp Cyprinus carpio (1992), Comp. Biochem. Physiol. B, 102B, 499-505.
Organisms: Cyprinus carpio
Activators (+): 2-mercaptoethanol (activates, synergistic with EDTA); cysteine (activates, synergistic with EDTA); EDTA (activates); thiol compounds (activate)
Inhibitors (-): 1,10-phenanthroline (4% inhibition at 5 mM); antipain (91% inhibition at 0.1 mM); CdCl2 (90% inhibition at 1 mM); CoCl2 (100% inhibition at 1 mM); CuCl2 (94% inhibition at 1 mM); DTNB (100% inhibition at 1 mM); ethyl(2S,3S)-3-(S)-3-methyl-1-(3-methylbutylcarbamoyl)butylcarbamoyl oxirane-2-carboxylate (100% inhibition at 0.1 mM); HgCl2 (73% inhibition at 1 mM); leupeptin (80% inhibition at 0.1 mM); PCMB (46% inhibition at 1 mM); Soybean trypsin inhibitor (8% inhibition at 0.005 mM); tosyl-Leu-CH2Cl (89% inhibition at 1 mM); tosyl-Phe-CH2Cl (84%inhibition at 1 mM); Zn(CH3COO)2 (85% inhibition at 1 mM)
Specific activity: 0.000109 µmol/min/mg
Subunits: monomer; two bands in SDS-PAGE of 23000 and 27000, respectively, interpreted as different stages of enzyme processing
Molecular weight: 23000 Da (gel filtration)
pH optimum: 6.5 (substrate Arg-4-methylcoumaryl-7-amide)
Temperature optimum: 45 °C (substrate Arg-4-methylcoumaryl-7-amide)
pH stability: 5.5-6 (rapid inactivation above)
Thermal stability: 30 °C (rapid inactivation above, without substrate bound)

Yamamoto, K.; Kamata, O.; Kato, Y. Separation and properties of three forms of cathepsin H-like cysteine proteinase from rat spleen (1984), J. Biochem., 95, 477-484.
Organisms: Rattus norvegicus
Protein: three isoforms
Substrates and products: alpha-N-benzoyl-DL-arginine-beta-naphthylamide + H2O => alpha-N-benzoyl-DL-arginine + beta-naphthylamine; Leu-2-naphthylamide + H2O => Leu + 2-naphthylamine
Activators (+): 2-mercaptoethanol (activates); cysteine (activates); dithiothreitol (activates); glutathione (activates)
Inhibitors (-): ethyl(2S,3S)-3-(S)-3-methyl-1-(3-methylbutylcarbamoyl)butylcarbamoyl oxirane-2-carboxylate (65-76% inhibition at 0.01 mg/ml, isoform-dependent); iodoacetic acid (71-77% inhibition at 0.5 mM, isoenzyme-dependent); tosyl-Leu-CH2Cl (17-35% inhibition at 0.1 mM, isoenzyme-dependent)
Specific activity: 7.714 µmol/min/mg
Source tissue: spleen
Molecular weight: 22000 Da (gel filtration, isoform 3); 26000 Da (gel filtration, isoform 2); 28000 Da (gel filtration, isoform 1)
pH optimum: 6.5 (isoforms 1 and 3); 7.5 (isoform 2)
pH stability: 5-9
Names used: cathepsin H-like cysteine proteinase

Kominami, E.; Katunuma, N. Immunological studies on cathepsins B and H from rat liver (1982), J. Biochem., 91, 67-71.
Organisms: Rattus norvegicus
Source tissue: liver
Organism: immunological differentiation from rat liver cathepsin B, human and rabbit liver cathepsin H

Kamphuis, I.G.; Drenth, J.; Baker, E.N. Thiol proteases: comparative studies on the high-resolution structures of papain and actinidin, and on amino acid sequence information for cathepsins B and H, and stem bromelain (1985), J. Mol. Biol., 182, 317-329.
Organisms: Homo sapiens
Reaction and mechanism: Hydrolysis of proteins, acting as an aminopeptidase (notably, cleaving Arg-/- bonds) as well as an endopeptidase (same catalytic mechanism as in papain and actinidin)
Subunits: amino acid sequence
Crystal structure: comparison of structure and primary sequences of 5 papain, actinidin, cathepsins B and H and stem bromelain yields high degree of similarity

Vasiljeva, O.; Dolinar, M.; Turk, V.; Turk, B. Recombinant human cathepsin H lacking the mini chain is an endopeptidase (2003), Biochemistry, 42, 13522-13528.
Organisms: Homo sapiens, Sus scrofa
Protein: recombinant protein lacking the mini chain [Homo sapiens]
Substrates and products: benzoyl-L-Phe-L-Arg-7-amido-4-methylcoumarin + H2O -> benzoyl-L-Phe-L-Arg + 7-amino-4-methylcoumarin [Sus scrofa]; benzoyl-L-Phe-L-Val-L-Arg-4-methylcoumaryl-7-amide + H2O -> benzoyl-L-Phe-L-Val-L-Arg + 7-amino-4-methylcoumarin [Sus scrofa]; L-Arg-4-methylcoumaryl-7-amide + H2O -> L-Arg + 7-amino-4-methylcoumarin [Sus scrofa]; Z-L-Phe-L-Arg-4-methylcoumaryl-7-amide + H2O -> benzoyl-L-Phe-L-Arg + 7-amino-4-methylcoumarin [Sus scrofa]
Inhibitors (-): bovine stefin B [Homo sapiens]; chicken cystatin [Homo sapiens]; human stefin A [Homo sapiens]; human stefin B [Homo sapiens]
Ki: 0.000000049 mM for chicken cystatin (pH 6.5, 25°C, mutant lacking the mini chain) [Homo sapiens]; 0.000000074 mM for human stefin B (pH 6.5, 25°C, mutant lacking the mini chain) [Homo sapiens]; 0.000000099 mM for human stefin A (pH 6.5, 25°C, mutant lacking the mini chain) [Homo sapiens]; 0.00000052 mM for bovine stefin B (pH 6.5, 25°C, native enzyme) [Homo sapiens]
KM: 0.025 mM for benzoyl-L-Phe-L-Val-L-Arg-4-methylcoumaryl-7-amide (pH 6.5, 25°C, native enzyme) [Sus scrofa]; 0.038 mM for benzoyl-L-Phe-L-Val-L-Arg-4-methylcoumaryl-7-amide (pH 6.5, 25°C, mutant lacking the mini chain) [Sus scrofa]; 0.082 mM for benzoyl-L-Phe-L-Arg-7-amido-4-methylcoumarin (pH 6.5, 25°C, mutant lacking the mini chain) [Sus scrofa]; 0.1 mM for L-Arg-4-methylcoumaryl-7-amide (pH 6.5, 25°C, native enzyme) [Sus scrofa]
Post-translational modification: proteolytic modification (mutant lacking the mini chain, autocatalytic processing at pH 5.0, 37°C, processing is accelerated in presence of 0.025 mg/ml of dextran, prolonged activation results in both cases in decrease of enzyme acivtiy) [Homo sapiens]
Variants: mutant lacking the mini chain, loss of aminopeptidase activity, increase in endopeptidase activity [Homo sapiens, Sus scrofa]